Automatic matches of the figure's words to Homo sapiens gene names (unchecked): ATF4, RAPGEF3, CAMK4, CACNA1C, GNAQ

Caption: Long-term potentiation (LTP) pathway in the context of schizophrenia. The figure depicts the overlap of the LTP pathway with the schizophrenia co-expression network in addition to the normal co-expression network. Protein-protein interactions and associations between proteins and/or protein complexes are displayed as colored edges, while black edges denote membership of proteins to protein complexes. Edges that were common to both the LTP pathway, the disease co-expression network and/or the normal co-expression network are bolded, while grey edges denote correlations exclusively from the schizophrenia co-expression network. Differential gene expression analysis was performed and genes that were up- and down-regulated are colored orange and blue, respectively, with those that were significantly differentially expressed (i.e. adj. P value < 0.05) given less transparency. Protein complex nodes are then additionally colored if all members are in agreement with the direction of regulation. The code to generate this figure for any combination of disease co-expression network and pathway can be found at https://github.com/CoXPath/CoXPath/blob/main/analysis/3.5_analysis.ipynb.
Paper: Towards a global investigation of transcriptomic signatures through co-expression networks and pathway knowledge for the identification of disease mechanisms. Rebeca Queiroz Figueiredo, et al. Nucleic Acids Res. 2021 Aug 20;49(14):7939-7953. PMC8373148, F7
Pathway figure: Towards a global investigation of transcriptomic signatures through co-expression networks and pathway knowledge for the identification of disease mechanisms
